FEN1: pathway-derived functional interactions
Reactome functional interaction network. Organism: Homo sapiens.

FEN1 acts on [activation] PPIA.
FEN1 acts on [catalysis, same complex, shared input] PCNA, POLD1, POLD2, POLD3, POLD4.
FEN1 acts on [catalysis] ACD, POLA1, POLA2, POT1, PRIM1, PRIM2, TERF1, TERF2, TERF2IP, TINF2.
FEN1 is acted on by [activation] PARG, WRN.
FEN1 is acted on by [expression control] E2F1.
FEN1 is functionally linked, without direction, to [same complex, shared input] APEX1, MRE11, NBN, PARP1, POLB, POLQ, RAD50, RBBP8, RFC1, RFC2, RFC3, RFC4, RFC5, RPA1, RPA2, RPA3.
FEN1 is functionally linked, without direction, to [same reaction] LIG1.
FEN1 is inhibited by (-) [inhibition] BRCA2, RAD52.